A lipid-related gene of Danio rerio (LIPID MAPS Proteome Database).

EC Number: 1.14.13.72
Catalytic Activity: 3-beta-hydroxy-4-beta-methyl-5-alpha-cholest- 7-ene-4-alpha-carbaldehyde + NAD(P)H + O(2) = 3-beta-hydroxy-4- beta-methyl-5-alpha-cholest-7-ene-4-alpha-carboxylate + NAD(P)(+) + H(2)O.
Catalytic Activity: 4,4-dimethyl-5-alpha-cholest-7-en-3-beta-ol + NAD(P)H + O(2) = 4-beta-hydroxymethyl-4-alpha-methyl-5-alpha- cholest-7-en-3-beta-ol + NAD(P)(+) + H(2)O.
Catalytic Activity: 4-beta-hydroxymethyl-4-alpha-methyl-5-alpha- cholest-7-en-3-beta-ol + NAD(P)H + O(2) = 3-beta-hydroxy-4-beta- methyl-5-alpha-cholest-7-ene-4-alpha-carbaldehyde + NAD(P)(+) + 2 H(2)O.
Cofactor: Name=Fe cation; Xref=ChEBI:CHEBI:24875; Evidence={ECO:0000250};
Pathway: Steroid biosynthesis; zymosterol biosynthesis; zymosterol from lanosterol: step 3/6.
Similarity: Belongs to the sterol desaturase family. {ECO:0000305}.
Subcellular Location: Endoplasmic reticulum membrane {ECO:0000305}; Multi-pass membrane protein {ECO:0000305}.
KEGG pathways: Metabolic pathways; Steroid biosynthesis
GO function: C-4 methylsterol oxidase activity (IEA); iron ion binding (IEA)
GO process: fatty acid biosynthetic process (IEA); sterol biosynthetic process (IEA)
GO component: endoplasmic reticulum (IEA); integral component of membrane (IEA)
Domains: Fatty_acid_hydroxylase

Name of this entry: msmo1, methylsterol monooxygenase 1 (Danio rerio).